Pathway figure: Sphingosine-1-phosphate receptors and innate immunity
Paper: Sphingosine-1-phosphate receptors and innate immunity. Arielle M. Bryan, et al. Cell Microbiol. ;20(5):e12836-e12836. PMC5893408, Figure 1
Text mining of the figure suggests these Homo sapiens genes: S1PR1, S1PR2, S1PR3, S1PR4, S1PR5, RHO, PTEN

Caption: Sphingosine is produced from the sphingolipid pathway by the action of ceramidase on ceramide. Sphingosine-1-phosphate (S1P) is produced by phosphorylation of sphingosine by Sphingosine Kinases 1 or 2. S1P can be converted back to sphingosine by S1P phosphatases or irreversibly degraded by S1P lyase. S1P binds to S1P receptors 1–5 (S1PR1–5), which are coupled to G proteins that affect cellular pathways. Shown in this figure are proposed downstream pathways of the G alpha subunits Gi, G12/13, and Gq which interact with the S1PRs. These pathways may not be active in all cells that express any given S1PR at the same time, but is shown for illustration purposes. New potential mechanisms discussed in this review are outlined in red.Abbreviations: Ras: Ras family small GTPase, ERK: Extracellular Receptor Kinase, PI3K: PI3-kinase, Akt: protein kinase B, eNOS: Endothelial Nitric Oxide Synthase, PLC: Phospholipase C, Rac: Rac family small GTPase, Rho: Rho family of small GTPases, ERM: Ezrin-Radixin-Moesin, Nox2: NADPH oxidase, PTEN: Phosphatase and tensin homolog
